Organism: Homo sapiens
Category: Metabolic

Description
Nebivolol is metabolized mainly by glucuronidation and CYP2D6 mediated hydroxylation. Metabolism involves n-dealkylation, hydroxylation, oxidation, and glucuronidation. Aromatic hydroxyl and acyclic oxide metabolites are active, while n-dealkylated and glucuronides are inactive. (DrugBank)

Proteins
Solute carrier organic anion transporter family member 1A2 (SLCO1A2, P46721); Cytochrome P450 2D6 (CYP2D6, P10635); Cytochrome P450 3A4 (CYP3A4, P08684); Cytochrome P450 2C19 (CYP2C19, P33261)

Compounds and other labels in the diagram
Nebivolol

References
PMID 29126136

Pathway: Nebivolol Metabolic Pathway (PW125959)